Organism: Homo sapiens
Source: DIANA-TarBase

Experimentally supported targets (11):
- FLII (FLII actin remodeling protein)
- POU2F1 (POU class 2 homeobox 1)
- RAD54L2 (RAD54 like 2)
- FAM177A1 (family with sequence similarity 177 member A1)
- ANKRD52 (ankyrin repeat domain 52)
- FAN1 (FANCD2 and FANCI associated nuclease 1)
- CDCA7 (cell division cycle associated 7)
- ENO1 (enolase 1)
- CEP63 (centrosomal protein 63)
- LTA (lymphotoxin alpha)
- CYB5R3 (cytochrome b5 reductase 3)

microRNA: hsa-miR-3940-3p
